RhaR regulon
Bacteroides dorei DSM 17855, RegPrecise 3

Biological process: Rhamnose utilization
Effector: Rhamnose
Regulator family: AraC
Regulator locus tag: BACDOR_01166
Regulog: RhaR - Bacteroidaceae
Regulator type: Transcription factor
Regulation mode: activator
Size: 4 genes in 1 operons
Method: comparative genomics reconstruction; positions are relative to the first gene's start codon

Regulated operons:
Operon rhaB-rhaA-rhaT-rhaD
  Site: CCAAATC-(14)-TCAAAAA at -100 (score 7.1)
  rhaB (BACDOR_01175): Rhamnulokinase (EC 2.7.1.5)
  rhaA (BACDOR_01174): L-rhamnose isomerase (EC 5.3.1.14)
  rhaT (BACDOR_01173): L-rhamnose-proton symporter
  rhaD (BACDOR_01172): Rhamnulose-1-phosphate aldolase (EC 4.1.2.19)
